A compound

## Properties
* Formula: C4H7NO2
* Exact mass: 101.0477
* Mol weight: 101.10

## Reactions
* S-Adenosyl-L-methionine <=> this compound + 5'-Methylthioadenosine (R00179, EC 4.4.1.14)
* this compound + H2O <=> 2-Oxobutanoate + Ammonia (R00997, EC 3.5.99.7)
* this compound + Ascorbate + Oxygen <=> Ethylene + Cyanide ion + Dehydroascorbate + CO2 + 2 H2O (R07214, EC 1.14.17.4)

## Pathways
* Cysteine and methionine metabolism (map00270)
* Biosynthesis of plant secondary metabolites (map01060)
* Biosynthesis of plant hormones (map01070)
* Metabolic pathways (map01100)
* Biosynthesis of secondary metabolites (map01110)

## Modules
* Ethylene biosynthesis, methionine => ethylene (M00368)

The compound described above: 1-Aminocyclopropane-1-carboxylate
KEGG compound C01234
Also called: 1-Aminocyclopropane-1-carboxylic acid

## Cross-references
* CAS: 22059-21-8
* PubChem: 4455
* ChEBI: 18053 30526
* KNApSAcK: C00007566
* PDB-CCD: 1AC[PDBj]
* J-GLOBAL: J83.133F
